Curated chemical-gene interactions, Comparative Toxicogenomics Database
Organism: Bos taurus

Interactions in context:
- the compound inhibits the reaction [[PNP protein co-treated with Dithiothreitol co-treated with Inosine] results in increased reduction of arsenic acid] (PMID 12388830)

Compound: Acyclovir (MeSH D000212)
